Reaction catalysed:
- an L-alpha-amino acid = a D-alpha-amino acid
Rhea reactions: an L-alpha-amino acid = a D-alpha-amino acid (RHEA:18317)
Cofactors recorded on its proteins: pyridoxal 5'-phosphate (9)

Swiss-Prot proteins (11 in 11 organisms):
- Aeromonas hydrophila subsp. hydrophila (strain ATCC 7966 / DSM 30187 / BCRC 13018 / CCUG 14551 / JCM 1027 / KCTC 2358 / NCIMB 9240 / NCTC 8049): bsr (A0KLG5)
- Bacillus subtilis (strain 168): racX (P32960)
- Escherichia coli (strain K12): ygeA (P03813)
- Pseudomonas putida (Arthrobacter siderocapsulatus): bar (I6LNY0)
- Pseudomonas putida (strain ATCC 47054 / DSM 6125 / CFBP 8728 / NCIMB 11950 / KT2440): alr (Q88GJ9)
- Pseudomonas taetrolens: argR (I0J1I6)
- Pyrococcus horikoshii (strain ATCC 700860 / DSM 12428 / JCM 9974 / NBRC 100139 / OT-3): PH0138 (O57878)
- Vibrio cholerae serotype O1 (strain ATCC 39315 / El Tor Inaba N16961): bsrV (Q9KSE5)
- Vibrio parahaemolyticus serotype O3:K6 (strain RIMD 2210633): VPA1001 (Q87HG4)
- Vibrio vulnificus (strain CMCP6): alr (Q8D6Q0)
- Yersinia pestis: YPO1687 (Q8ZFL4)

This is EC 5.1.1.10, amino-acid racemase.
Class: Isomerases (EC 5.-.-.-) > Racemases and epimerases (EC 5.1.-.-) > Acting on amino acids and derivatives (EC 5.1.1.-)
